ELL3 (elongation factor RNA polymerase II-like 3)
Signalling relations curated in SPIKE. Organism: Homo sapiens.

Interacts with: FTH1 (IP) [PMID 16169070]